EAF6 (SGD:S000003842)
GO-CAM causal activity model. Organism: Saccharomyces cerevisiae S288C.

Annotated activities:
- EAF6 acts in DNA repair [PMID 16135807]
Other statements:
- EAF6 (contributes to histone acetyltransferase activity) [PMID 17157260]
- EAF6 (located in nucleus) [PMID 14562095]
- EAF6 (part of NuA3 histone acetyltransferase complex) [PMID 17157260]
- EAF6 (part of NuA3a histone acetyltransferase complex) [PMID 25104842]
- EAF6 (part of NuA3b histone acetyltransferase complex) [PMID 25104842]
- EAF6 (part of NuA4 histone acetyltransferase complex) [PMID 15485911]